Candidate Homo sapiens genes, from OCR of the figure and alias matching: MAVS, CTD, TBK1, IRF3, IRF7

Caption: a | Domain architecture of retinoic acid-inducible gene I (RIG-I)-like receptors (RLRs) and mitochondrial antiviral-signalling protein (MAVS). The three members of the RLR family have a central helicase domain and form a subfamily of SF2 helicases. An additional RNA-binding fold, called the carboxy-terminal domain (CTD), is also found in all RLRs. RIG-I and melanoma differentiation-associated protein 5 (MDA5) contain two caspase activation and recruitment domains (CARDs) in tandem orientation at their N termini. The signalling adaptor protein MAVS also has a CARD as well as a C-terminal transmembrane domain (TM). b | RLR signalling pathway. RIG-I and MDA5 are activated by immunostimulatory RNA, for example, viral RNAs. They then undergo conformational changes that expose and multimerize their CARDs (not shown for simplicity), which allows homotypic CARD–CARD interactions with MAVS. MAVS is anchored with its TM into mitochondria, mitochondrial-associated membranes (MAMs) and peroxisomes, and relays the signal to TANK-binding kinase 1 (TBK1) and IκB kinase-ε (IKKε). These in turn activate interferon regulatory factor 3 (IRF3) and IRF7, which together with the transcription factor nuclear factor-κB (NF-κB) induce the expression of type I interferons and other genes. c | RIG-I is shown in its active conformation, bound to an immunostimulatory RNA. The molecular features of RIG-I-stimulatory RNAs are also illustrated; please see text for details. B, nucleobase; IFNα/β, interferon-α/β; LGP2, laboratory of genetics and physiology 2; P, phosphate; PP, diphosphate; PPP, triphosphate; R, ribose.
Paper: RIG-I-like receptors: their regulation and roles in RNA sensing. Jan Rehwinkel, et al. Nat Rev Immunol. 2020 Mar 13 :1-15. PMC7094958, F2
Pathway figure: RIG-I-like receptors: their regulation and roles in RNA sensing
